1-O-(1Z)-alkenyl-2-(5Z,8Z,11Z,14Z)-eicosatetraenoyl-sn-glycero-3-phosphoethanolamine (cpd40848) in ModelSEED biochemistry

formula C27H45NO7PR, charge 0; SMILES */C=C\OC[C@H](COP(=O)([O-])OCC[NH3+])OC(=O)CCC/C=C\C/C=C\C/C=C\C/C=C\CCCCC

Synonyms: 1-O-(1Z)-alkenyl-2-(5Z,8Z,11Z,14Z)-icosatetraenoyl-sn-glycero-3-phosphoethanolamine zwitterion; 1-O-(1Z)-alkenyl-2-(5Z,8Z,11Z,14Z)-icosatetraenoyl-sn-phosphatidylethanolamine zwitterion

ChEBI 77295

Formed in:
- Arachidonyl-CoA + 1-Alkenylglycerophosphoethanolamine <=> CoA + 1-O-(1Z)-alkenyl-2-(5Z,8Z,11Z,14Z)-eicosatetraenoyl-sn-glycero-3-phosphoethanolamine (rxn50692)
- 1-Alkenylglycerophosphoethanolamine + 1-hexadecanoyl-2-(5Z,8Z,11Z,14Z-eicosatetraenoyl)-sn-glycero-3-phosphocholine <=> 1-Palmitoylglycerophosphocholine + 1-O-(1Z)-alkenyl-2-(5Z,8Z,11Z,14Z)-eicosatetraenoyl-sn-glycero-3-phosphoethanolamine (rxn55533)